DCAF4: innate immunity interactions
Curated in InnateDB. Organism: Homo sapiens.

- DCAF4 interacts with CUL4A (physical association). affinity chromatography technology, PMID 16964240; affinity chromatography technology, PMID 21145461; anti tag coimmunoprecipitation, epithelial cell, embryonic kidney cell line, PMID 21145461
- NEDD8 interacts with DCAF4 (physical association). anti tag coimmunoprecipitation, epithelial cell, embryonic kidney cell line, PMID 21145461